Ortholog: NAC domain-containing protein
KEGG ortholog K28546
Symbol: NAC1

[Genes in model organisms]
  Arabidopsis thaliana (thale cress): NAC1, AT3G12977, NAC074
  Oryza sativa japonica (Japanese rice): 107278159, 4330023, 4331098, 4331342, 4336400, 4337017, 4341823, 4344902, 4348901, 4352763
